# phosphatidylinositol-4-phosphate 3-kinase
EC 2.7.1.154
Class: Transferases > Transferring phosphorus-containing groups > Phosphotransferases with an alcohol group as acceptor
Systematic name: ATP:1-phosphatidyl-1D-myo-inositol-4-phosphate 3-phosphotransferase
Also called: type II phosphoinositide 3-kinase; C2-domain-containing phosphoinositide 3-kinase; phosphoinositide 3-kinase

[Reaction]
- ATP + 1-phosphatidyl-1D-myo-inositol 4-phosphate = ADP + 1-phosphatidyl-1D-myo-inositol 3,4-bisphosphate

[Reactions in KEGG]
- ATP + 1-Phosphatidyl-D-myo-inositol <=> ADP + 1-Phosphatidyl-1D-myo-inositol 3-phosphate (R03362)
- ATP + 1-Phosphatidyl-1D-myo-inositol 4-phosphate <=> ADP + 1-Phosphatidyl-1D-myo-inositol 3,4-bisphosphate (R05795)

[Substrates]
- ATP; 1-phosphatidyl-1D-myo-inositol 4-phosphate

[Products]
- ADP; 1-phosphatidyl-1D-myo-inositol 3,4-bisphosphate

[Pathways]
- Inositol phosphate metabolism (map00562)
- Metabolic pathways (map01100)

[Comment]
- This enzyme also phosphorylates PtdIns to PtdIns3P. Three mammalian isoforms have been found to date.

[Orthologs]
- phosphatidylinositol-4-phosphate 3-kinase (PIK3C2, K00923): human PIK3C2A, PIK3C2B, PIK3C2G

[History]
- EC 2.7.1.154 created 2002

[References]
- Vanhaesebroeck B et al. Synthesis and function of 3-phosphorylated inositol lipids. Annu Rev Biochem 70:535-602 (2001) PMID:11395417
